Diclofenac (part 2 of 2)
Rattus norvegicus, Comparative Toxicogenomics Database, MeSH D004008

- [Diclofenac co-treated with lipopolysaccharide, E coli O55-B5] results in increased expression of SOD2 protein (PMID 25772430)
- Diclofenac inhibits the reaction [lipopolysaccharide, E coli O55-B5 results in increased expression of SOD2 mRNA] (PMID 23939143)
- rebamipide promotes the reaction [Diclofenac results in increased expression of SOD2 protein] (PMID 22653900)
- diacerein inhibits the reaction [Diclofenac results in increased expression of TLR4 protein] (PMID 38582345)
- Acetylcysteine inhibits the reaction [Diclofenac results in increased expression of TNF mRNA] (PMID 28535741)
- Acetylcysteine inhibits the reaction [Diclofenac results in increased expression of TNF protein] (PMID 28535741)
- Diclofenac inhibits the reaction [Freund's Adjuvant results in increased expression of TNF protein] (PMID 25450234, 25935278)
- Gum Arabic inhibits the reaction [[Water deficiency co-treated with Diclofenac] results in increased expression of TNF protein] (PMID 31042592)
- Silymarin inhibits the reaction [Diclofenac results in increased expression of TNF mRNA] (PMID 28535741)
- Silymarin inhibits the reaction [Diclofenac results in increased expression of TNF protein] (PMID 28535741)
- TNF protein results in increased susceptibility to Diclofenac (PMID 23939143)
- [Water deficiency co-treated with Diclofenac] results in increased expression of TNF protein (PMID 31042592)
- [Diclofenac co-treated with lipopolysaccharide, E coli O55-B5] results in increased expression of TXN1 protein (PMID 25772430)
- Diclofenac inhibits the reaction [lipopolysaccharide, E coli O55-B5 results in increased expression of TXN1 mRNA] (PMID 23939143)
- Diclofenac inhibits the reaction [Poly I-C results in increased expression of TXN1 mRNA] (PMID 23939143)
- [Diclofenac co-treated with lipopolysaccharide, E coli O55-B5] results in increased expression of TXNRD1 protein (PMID 25772430)

Effects on cell and tissue processes:
- Diclofenac results in increased activation of cysteine-type endopeptidase activity involved in apoptotic process, in Gastric Mucosa, Cell Line (PMID 9851595)
- Diclofenac inhibits the reaction [1,2-Dimethylhydrazine results in decreased apoptotic process], in Colon (PMID 21427588)
- Diclofenac results in increased apoptotic process, in Hepatocytes, Cells, Cultured (PMID 14599462, 14609740)
- Diclofenac affects the reaction [1,2-Dimethylhydrazine affects calcium-mediated signaling], in Colon (PMID 21427588)
- Diclofenac inhibits the reaction [1,2-Dimethylhydrazine results in increased cell population proliferation], in Colon (PMID 21427588)
- Gum Arabic inhibits the reaction [[Water deficiency co-treated with Diclofenac] affects creatinine metabolic process], in Serum (PMID 31042592)
- [Water deficiency co-treated with Diclofenac] affects creatinine metabolic process, in Serum (PMID 31042592)
- [Diclofenac co-treated with Lipopolysaccharides] results in decreased glutathione biosynthetic process, in Liver (PMID 23208430)
- Diclofenac inhibits the reaction [Freund's Adjuvant results in decreased glutathione biosynthetic process], in Membranes (PMID 23994749)
- Diclofenac results in decreased glutathione biosynthetic process, in Jejunum (PMID 25014874)
- Gum Arabic inhibits the reaction [[Water deficiency co-treated with Diclofenac] results in decreased glutathione biosynthetic process], in Kidney (PMID 31042592)
- [Water deficiency co-treated with Diclofenac] results in decreased glutathione biosynthetic process, in Kidney (PMID 31042592)
- Diclofenac affects glutathione metabolic process, in Hepatocytes, Cells, Cultured (PMID 12763371)
- [Diclofenac affects glutathione metabolic process] which results in decreased abundance of Glutathione, in Hepatocytes, Cells, Cultured (PMID 12763371)
- Diclofenac inhibits the reaction [Freund's Adjuvant results in decreased glutathione peroxidase activity], in Membranes (PMID 23994749)
- Diclofenac inhibits the reaction [Freund's Adjuvant results in increased leukocyte chemotaxis involved in inflammatory response], in Hindlimb, Joints (PMID 25935278)
- Amlodipine inhibits the reaction [Diclofenac results in decreased leukocyte tethering or rolling], in Cardiovascular System (PMID 18460984)
- Diclofenac results in decreased leukocyte tethering or rolling, in Cardiovascular System (PMID 18460984)
- Diclofenac results in decreased leukocyte tethering or rolling, in Leukocytes (PMID 14716214)
- Enalapril inhibits the reaction [Diclofenac results in decreased leukocyte tethering or rolling], in Leukocytes (PMID 14716214)
- Acetylcysteine inhibits the reaction [Diclofenac results in increased lipid catabolic process], in Liver (PMID 28535741)
- Acetylcysteine inhibits the reaction [Diclofenac results in increased lipid catabolic process], in Serum (PMID 28535741)
- Diclofenac inhibits the reaction [Freund's Adjuvant results in increased lipid catabolic process], in Membranes (PMID 23994749)
- Diclofenac results in increased lipid catabolic process, in Stomach, Epithelial Cells, Cell Line (PMID 22653900)
- Diclofenac results in increased lipid catabolic process, in Intestines, Epithelial Cells, Cell Line (PMID 22653900)
- Diclofenac results in increased lipid catabolic process, in Stomach (PMID 28400101)
- Diclofenac results in increased lipid catabolic process, in Intestines (PMID 28400101)
- Diclofenac results in increased lipid catabolic process, in Liver (PMID 28535741)
- Diclofenac results in increased lipid catabolic process, in Serum (PMID 28535741)
- Gum Arabic inhibits the reaction [[Water deficiency co-treated with Diclofenac] results in increased lipid catabolic process], in Kidney (PMID 31042592)
- Quercetin inhibits the reaction [[Ranitidine co-treated with Diclofenac] results in increased lipid catabolic process], in Intestines (PMID 28400101)
- [Ranitidine co-treated with Diclofenac] results in increased lipid catabolic process, in Intestines (PMID 28400101)
- Ranitidine inhibits the reaction [Diclofenac results in increased lipid catabolic process], in Stomach (PMID 28400101)
- rebamipide inhibits the reaction [Diclofenac results in increased lipid catabolic process], in Stomach, Epithelial Cells, Cell Line (PMID 22653900)
- rebamipide inhibits the reaction [Diclofenac results in increased lipid catabolic process], in Intestines, Epithelial Cells, Cell Line (PMID 22653900)
- Silymarin inhibits the reaction [Diclofenac results in increased lipid catabolic process], in Liver (PMID 28535741)
- Silymarin inhibits the reaction [Diclofenac results in increased lipid catabolic process], in Serum (PMID 28535741)
- [Water deficiency co-treated with Diclofenac] results in increased lipid catabolic process, in Kidney (PMID 31042592)
- Curcumin inhibits the reaction [Diclofenac results in increased lipid oxidation], in Stomach (PMID 28733234)
- Curcumin inhibits the reaction [Diclofenac results in increased lipid oxidation], in Intestine, Small (PMID 28733234)
- Curcumin inhibits the reaction [[Diclofenac results in increased lipid oxidation] which results in increased abundance of Malondialdehyde], in Stomach (PMID 28733234)
- Curcumin inhibits the reaction [[Diclofenac results in increased lipid oxidation] which results in increased abundance of Malondialdehyde], in Intestine, Small (PMID 28733234)
- Diclofenac results in increased lipid oxidation, in Stomach (PMID 28733234)
- Diclofenac results in increased lipid oxidation, in Intestine, Small (PMID 28733234)
- [Diclofenac results in increased lipid oxidation] which results in increased abundance of Malondialdehyde, in Stomach (PMID 28733234)
- [Diclofenac results in increased lipid oxidation] which results in increased abundance of Malondialdehyde, in Intestine, Small (PMID 28733234)
- Curcumin inhibits the reaction [Diclofenac results in decreased maintenance of gastrointestinal epithelium], in Stomach (PMID 28733234)
- Curcumin inhibits the reaction [Diclofenac results in decreased maintenance of gastrointestinal epithelium], in Intestine, Small (PMID 28733234)
- Diclofenac results in decreased maintenance of gastrointestinal epithelium, in Stomach (PMID 28733234)
- Diclofenac results in decreased maintenance of gastrointestinal epithelium, in Intestine, Small (PMID 28733234)
- Diclofenac inhibits the reaction [Salicylic Acid results in increased membrane lipid catabolic process], in Microsomes, Liver (PMID 19948161)
- Diclofenac results in decreased membrane lipid catabolic process, in Microsomes, Liver (PMID 2116696)
- AICA ribonucleotide inhibits the reaction [Diclofenac results in increased negative regulation of ATP biosynthetic process], in Liver, Hepatocytes (PMID 27792760)
- Diclofenac results in increased negative regulation of ATP biosynthetic process, in Liver, Hepatocytes (PMID 27792760)
- diacerein inhibits the reaction [Diclofenac results in increased negative regulation of glutathione biosynthetic process], in Kidney (PMID 38582345)
- Diclofenac results in increased negative regulation of glutathione biosynthetic process, in Kidney (PMID 38582345)
- AICA ribonucleotide inhibits the reaction [Diclofenac results in increased negative regulation of mitochondrial fusion], in Liver, Hepatocytes, Mitochondria, Liver (PMID 27792760)
- Diclofenac results in increased negative regulation of mitochondrial fusion, in Liver, Hepatocytes, Mitochondria, Liver (PMID 27792760)
- AICA ribonucleotide inhibits the reaction [Diclofenac results in increased negative regulation of mitochondrial membrane potential], in Liver, Hepatocytes, Mitochondria, Liver (PMID 27792760)
- Diclofenac results in increased negative regulation of mitochondrial membrane potential, in Liver, Hepatocytes, Mitochondria, Liver (PMID 27792760)
- Curcumin inhibits the reaction [Diclofenac results in increased pH reduction], in Stomach (PMID 28733234)
- Curcumin inhibits the reaction [Diclofenac results in increased pH reduction], in Intestine, Small (PMID 28733234)
- Diclofenac results in increased pH reduction, in Stomach (PMID 28733234)
- Diclofenac results in increased pH reduction, in Intestine, Small (PMID 28733234)
- acetyl-aspartyl-glutamyl-valyl-aspartal inhibits the reaction [Diclofenac results in increased positive regulation of apoptotic DNA fragmentation], in Gastric Mucosa, Cell Line (PMID 9851595)
- Diclofenac results in increased positive regulation of apoptotic DNA fragmentation, in Gastric Mucosa, Cell Line (PMID 9851595)
- L 709049 inhibits the reaction [Diclofenac results in increased positive regulation of apoptotic DNA fragmentation], in Gastric Mucosa, Cell Line (PMID 9851595)
- AICA ribonucleotide inhibits the reaction [Diclofenac results in increased positive regulation of cell death], in Liver, Hepatocytes (PMID 27792760)
- Diclofenac results in increased positive regulation of cell death, in Liver, Hepatocytes (PMID 27792760)
- Diclofenac inhibits the reaction [Freund's Adjuvant results in increased positive regulation of cellular extravasation], in Tarsal Joints (PMID 25450234)
- Curcumin inhibits the reaction [Diclofenac results in decreased positive regulation of eating behavior] (PMID 28733234)
- Diclofenac results in decreased positive regulation of eating behavior (PMID 28733234)
- Diclofenac inhibits the reaction [Freund's Adjuvant results in increased positive regulation of inflammatory response to antigenic stimulus], in Tarsal Joints (PMID 25450234)
- diacerein inhibits the reaction [Diclofenac results in increased positive regulation of lipid catabolic process], in Kidney (PMID 38582345)
- Diclofenac results in increased positive regulation of lipid catabolic process, in Kidney (PMID 38582345)
- Cyclosporine inhibits the reaction [endotoxin, Escherichia coli promotes the reaction [Diclofenac results in increased positive regulation of mitochondrial membrane permeability]], in Liver, Mitochondria (PMID 31813902)
- Diclofenac results in increased positive regulation of mitochondrial membrane permeability, in Liver, Mitochondria (PMID 31813902)
- endotoxin, Escherichia coli promotes the reaction [Diclofenac results in increased positive regulation of mitochondrial membrane permeability], in Liver, Mitochondria (PMID 31813902)
- Heparin inhibits the reaction [endotoxin, Escherichia coli promotes the reaction [Diclofenac results in increased positive regulation of mitochondrial membrane permeability]], in Liver, Mitochondria (PMID 31813902)
- Diclofenac results in increased positive regulation of NF-kappaB transcription factor activity, in Hepatocytes, Cells, Cultured (PMID 12763371)
- diacerein inhibits the reaction [Diclofenac results in increased positive regulation of nitric oxide biosynthetic process], in Kidney (PMID 38582345)
- Diclofenac results in increased positive regulation of nitric oxide biosynthetic process, in Kidney (PMID 38582345)
- Diclofenac results in increased positive regulation of reactive oxygen species biosynthetic process, in Hepatocytes, Cells, Cultured (PMID 12763371)
- Diclofenac inhibits the reaction [Cyclosporine results in increased positive regulation of superoxide anion generation], in Kidney (PMID 28899749)
- Diclofenac promotes the reaction [Enzyme Inhibitors inhibits the reaction [Cyclosporine results in increased positive regulation of superoxide anion generation]], in Kidney (PMID 28899749)
- Enzyme Inhibitors promotes the reaction [Diclofenac inhibits the reaction [Cyclosporine results in increased positive regulation of superoxide anion generation]], in Kidney (PMID 28899749)
- Diclofenac results in increased regulation of blood pressure, in Cardiovascular System (PMID 14716214)
- AICA ribonucleotide inhibits the reaction [Diclofenac affects regulation of cell morphogenesis], in Liver, Hepatocytes (PMID 27792760)
- Diclofenac affects regulation of cell morphogenesis, in Liver, Hepatocytes (PMID 27792760)
- AICA ribonucleotide inhibits the reaction [Diclofenac affects regulation of establishment of cell polarity regulating cell shape], in Liver, Hepatocytes (PMID 27792760)
- Diclofenac affects regulation of establishment of cell polarity regulating cell shape, in Liver, Hepatocytes (PMID 27792760)
- Diclofenac affects regulation of membrane potential, in Myoblasts, Cells, Cultured (PMID 16806078)
- Diclofenac affects regulation of mitochondrial membrane potential, in Stomach, Epithelial Cells, Cell Line (PMID 22653900)
- Diclofenac affects regulation of mitochondrial membrane potential, in Intestines, Epithelial Cells, Cell Line (PMID 22653900)
- Diclofenac affects the reaction [1,2-Dimethylhydrazine affects regulation of mitochondrial membrane potential], in Colon (PMID 21427588)
- rebamipide inhibits the reaction [Diclofenac affects regulation of mitochondrial membrane potential], in Stomach, Epithelial Cells, Cell Line (PMID 22653900)
- rebamipide inhibits the reaction [Diclofenac affects regulation of mitochondrial membrane potential], in Intestines, Epithelial Cells, Cell Line (PMID 22653900)
- Diclofenac inhibits the reaction [1,2-Dimethylhydrazine results in decreased response to oxidative stress], in Colon (PMID 21427588)
- Diclofenac results in increased response to oxidative stress, in Hepatocytes, Cells, Cultured (PMID 14599462, 14609740)
- Diclofenac inhibits the reaction [Freund's Adjuvant results in decreased superoxide dismutase activity], in Membranes (PMID 23994749)
- Gum Arabic inhibits the reaction [[Water deficiency co-treated with Diclofenac] results in increased urate biosynthetic process], in Serum (PMID 31042592)
- [Water deficiency co-treated with Diclofenac] results in increased urate biosynthetic process, in Serum (PMID 31042592)
- Gum Arabic inhibits the reaction [[Water deficiency co-treated with Diclofenac] results in increased urea cycle], in Serum (PMID 31042592)
- [Water deficiency co-treated with Diclofenac] results in increased urea cycle, in Serum (PMID 31042592)
- Cyclosporine inhibits the reaction [[Enzyme Inhibitors co-treated with Diclofenac] inhibits the reaction [14,15-epoxy-5,8,11-eicosatrienoic acid results in increased vasodilation]], in Kidney, Blood Vessels (PMID 28899749)
- Cyclosporine inhibits the reaction [[Enzyme Inhibitors co-treated with Diclofenac] inhibits the reaction [Carbachol results in increased vasodilation]], in Kidney, Blood Vessels (PMID 28899749)
- Diclofenac inhibits the reaction [Cyclosporine inhibits the reaction [Carbachol results in increased vasodilation]], in Kidney, Blood Vessels (PMID 28899749)
- [Enzyme Inhibitors co-treated with Diclofenac co-treated with Cyclosporine] inhibits the reaction [Carbachol results in increased vasodilation], in Kidney, Blood Vessels (PMID 28899749)
- [Enzyme Inhibitors co-treated with Diclofenac co-treated with Cyclosporine] promotes the reaction [Carbachol results in increased vasodilation], in Kidney, Blood Vessels (PMID 28899749)
- [Enzyme Inhibitors co-treated with Diclofenac] inhibits the reaction [14,15-epoxy-5,8,11-eicosatrienoic acid results in increased vasodilation], in Kidney, Blood Vessels (PMID 28899749)
- [Enzyme Inhibitors co-treated with Diclofenac] inhibits the reaction [Carbachol results in increased vasodilation], in Kidney, Blood Vessels (PMID 28899749)
- [Enzyme Inhibitors co-treated with Diclofenac] inhibits the reaction [Cyclosporine inhibits the reaction [Carbachol results in increased vasodilation]], in Kidney, Blood Vessels (PMID 28899749)
- Nifedipine inhibits the reaction [[Cyclosporine co-treated with Enzyme Inhibitors co-treated with Diclofenac] promotes the reaction [Carbachol results in increased vasodilation]], in Kidney, Blood Vessels (PMID 28899749)
- Verapamil promotes the reaction [[Cyclosporine co-treated with Enzyme Inhibitors co-treated with Diclofenac] promotes the reaction [Carbachol results in increased vasodilation]], in Kidney (PMID 28899749)
- Diclofenac results in increased xanthine oxidase activity, in Stomach (PMID 28400101)
- Diclofenac results in increased xanthine oxidase activity, in Intestines (PMID 28400101)
- Quercetin inhibits the reaction [[Ranitidine co-treated with Diclofenac] results in increased xanthine oxidase activity], in Intestines (PMID 28400101)
- [Ranitidine co-treated with Diclofenac] results in increased xanthine oxidase activity, in Intestines (PMID 28400101)
- Ranitidine inhibits the reaction [Diclofenac results in increased xanthine oxidase activity], in Stomach (PMID 28400101)
- [Ketoconazole results in decreased xenobiotic metabolic process] which results in decreased oxidation of Diclofenac, in Hepatocytes, Cells, Cultured (PMID 12763371)
- [mHA11 affects xenobiotic metabolic process] which results in decreased metabolism of Diclofenac, in Microsomes, Liver (PMID 31145889)
- [[mHA11 affects xenobiotic metabolic process] which results in decreased metabolism of Diclofenac] which results in decreased abundance of 4'-hydroxydiclofenac, in Microsomes, Liver (PMID 31145889)
- [Tranylcypromine results in decreased xenobiotic metabolic process] which results in decreased chemical synthesis of Diclofenac metabolite, in Hepatocytes, Cells, Cultured (PMID 12763371)
- [Tranylcypromine results in decreased xenobiotic metabolic process] which results in decreased oxidation of Diclofenac, in Hepatocytes, Cells, Cultured (PMID 12763371)
